Curated chemical-gene interactions, Comparative Toxicogenomics Database
Organism: Rattus norvegicus

Interactions in context:
- the compound inhibits the reaction [Metribolone binds to AR protein] (PMID 3695475)

Compound: 1-naphthaldehyde (MeSH C009840)
